Type: protein
Organism: Homo sapiens

Curated causal relations that act on it:
1. SP1 (Transcription factor Sp1) increases the expression of [this protein] by transcriptional regulation (indirect).
  Evidence (PMID 15217784; Drosophila melanogaster, SCHNEIDER-2 cell): In transiently transfected Drosophila SL2 cells, both SP1 and SP3 transactivated the [this protein] minimal promoter in a dose-dependent manner and in combination demonstrated an additive stimulatory effect.
2. SP3 (Transcription factor Sp3) increases the expression of [this protein] by transcriptional regulation (indirect).
  Evidence (PMID 15217784; Drosophila melanogaster, SCHNEIDER-2 cell): In transiently transfected Drosophila SL2 cells, both SP1 and SP3 transactivated the [this protein] minimal promoter in a dose-dependent manner and in combination demonstrated an additive stimulatory effect.

Regulated entity: SLC19A3
Identifier: Q9BZV2
Protein name: Thiamine transporter 2